probable methylated-DNA--protein-cysteine methyltransferase (PA3596)

Organism: Pseudomonas aeruginosa PAO1
Location: Cytoplasmic
General function: DNA repair, regulation of transcription, DNA-templated
Specific function: sequence-specific DNA binding, DNA binding, methylated-DNA-[protein]-cysteine S-methyltransferase activity, methyltransferase activity, zinc ion binding, catalytic activity, sequence-specific DNA binding transcription factor activity

Gene Ontology:
Function: sequence-specific DNA binding; DNA binding; methylated-DNA-[protein]-cysteine S-methyltransferase activity; methyltransferase activity; zinc ion binding; catalytic activity; sequence-specific DNA binding transcription factor activity
Process: DNA repair; regulation of transcription, DNA-templated